SynGO synapse annotation of Dpysl3
Organism: Rattus norvegicus
Type: Gene Ontology causal activity model
Rationale: Table S1 contains 452 proteins identified in PSD (detergent-resistant synaptic junctional proteins) preparations of rat and mouse brains. For proteins coming from datasets derived from PSD (detergent-resistant synaptic junctions) preparations without defined selection / enrichment of the pre- or postsynaptic compartment we cannot assign these proteins to excitatory and/or inhibitory nor to the presynapse or / and postsynapse without further information. DPYL3 was found as Q26951. 17/11/2017 Pim - Listed as "dihydropyrimidinase-like 3; unc-33-like phosphoprotein [Mus musculus]" in table S1.. Experimental description: Rodents: "Rats or mice were euthanized by CO2 in compliance with New York University Medical Center's Institutional Animal Care and Use Committee,...", p. 858
Gene products: Dpysl3

Annotated activities:
1. activity of Dpysl3 [PMID 15169875]
   occurs in: synapse (part of brain) [PMID 15169875]